Pathway: protein lipoylation via endogenous pathway
Organism: Staphylococcus carnosus (strain TM300)

Class: Protein modification

Sub-pathway: protein N(6)-(lipoyl)lysine from octanoyl-[acyl-carrier-protein]
Member: Lipoyl synthase, gene lipA (Sca_0528), UniProt B9DIX8, EC 2.8.1.8
  [[Fe-S] cluster scaffold protein carrying a second [4Fe-4S](2+) cluster] + N(6)-octanoyl-L-lysyl-[protein] + 2 oxidized [2Fe-2S]-[ferredoxin] + 2 S-adenosyl-L-methionine + 4 H(+) = [[Fe-S] cluster scaffold protein] + N(6)-[(R)-dihydrolipoyl]-L-lysyl-[protein] + 4 Fe(3+) + 2 hydrogen sulfide + 2 5'-deoxyadenosine + 2 L-methionine + 2 reduced [2Fe-2S]-[ferredoxin] [RHEA:16585]
  Cofactors: [4Fe-4S] cluster
  Location: Cytoplasm
  Evidence for the pathway: by sequence model
